A compound

[Properties]
  Formula: C6H5BrO
  Exact mass: 171.9524
  Mol weight: 173.0073

[Reactions]
  Bromobenzene + NADPH + Oxygen + H+ <=> this compound + NADP+ + H2O (R07066, EC 1.14.14.-)
  this compound + Glutathione <=> 3,4-Dihydro-3-hydroxy-4-S-glutathionyl bromobenzene (R07069, EC 2.5.1.18)
  this compound + H2O <=> Bromobenzene-3,4-dihydrodiol (R07071, EC 3.3.2.9)
  this compound <=> 4-Bromophenol (R07073)

[Pathways]
  Metabolism of xenobiotics by cytochrome P450 (map00980)

Name of this compound: Bromobenzene-3,4-oxide
KEGG compound C14839
Also called: Bromobenzene-3,4-epoxide

[Cross-references]
  CAS: 51981-75-0
  PubChem: 17395837
  ChEBI: 34589
  NIKKAJI: J578.529D
